Organism: Burkholderia vietnamiensis (strain G4 / LMG 22486) (Burkholderia cepacia (strain R1808))

Sub-pathway: pyruvate from D-glyceraldehyde 3-phosphate
Step 3 of 5: 2,3-bisphosphoglycerate-dependent phosphoglycerate mutase, gene gpmA (Bcep1808_2957), UniProt A4JI45, EC 5.4.2.11
  (2R)-2-phosphoglycerate = (2R)-3-phosphoglycerate [RHEA:15901]
  Function: Catalyzes the interconversion of 2-phosphoglycerate and 3-phosphoglycerate.
  Evidence for the pathway: by sequence model
Step 4 of 5: Enolase, gene eno (Bcep1808_2186), UniProt A4JFY5, EC 4.2.1.11
  (2R)-2-phosphoglycerate = phosphoenolpyruvate + H2O [RHEA:10164]
  Cofactors: Mg(2+)
  Location: Cytoplasm. Secreted. Cell surface
  Evidence for the pathway: by sequence model

Pathway: glycolysis (carbohydrate degradation) in Burkholderia vietnamiensis (strain G4 / LMG 22486) (Burkholderia cepacia (strain R1808)).
